Aberrant localization of glycolytic enzymes on cancer MDR
The role and therapeutic potential of glucose metabolism in multidrug resistance of cancer. Qijing Wang, et al. Front Cell Dev Biol. 2025;13(NA). PMC12222209, F3

The role of aberrant localization of glycolytic enzymes on cancer MDR. (A) Glycolytic enzymes translocate into the nucleus. Glycolytic enzymes have the capacity to translocate from the cytoplasm to the nucleus, where they engage in non-classical function: 1) Bind to nuclear proteins (Nanog, EZH2, PCNA) to increase cancer cell resistance to chemotherapeutic drugs. 2) Protect telomeres from chemotherapy-induced degradation. 3) Function as protein kinases, to phosphorylate nuclear proteins to enhance oncogene (c-Myc) transcription expression, upregulate the expression of drug-resistance proteins (ABCB1, P-gp, MRP1and ABCG2), and promote DSB repairs. 4) Produce metabolites in the nucleus to mediate post-translational modifications of histones, such as H3K79 hypermethylation, followed by the activation of transcription factors, leading to the upregulation of MDR proteins. (B) Glycolytic enzymes translocate to the cell membrane. Membrane-bound ENO1 interacts with and stabilizes the CMTM6 protein, thereby activating Wnt signaling and inducing cisplatin resistance. Activated EGFR facilitates the acetylation of PFKP at K395 by KAT5, leading to its translocation to the cell membrane. Subsequently, PFKP undergoes phosphorylation at Y64 by EGFR. The phosphorylated PFKP then binds to and recruits p85α to activate PI3K/Akt signaling pathway. (C) Glycolytic enzymes translocate to mitochondria. HK2 can bind to mitochondrial outer membrane-localized VDACs, facilitating the rapid use of ATP newly synthesized in mitochondria for the phosphorylation of glucose. Moreover, HK competitively disrupts the association of BCL-2 family proteins with VDACs, which controls mitochondrial outer membrane permeabilization and protects tumor cells from apoptosis and chemotherapy. ERK phosphorylates PGK1 and facilitates PGK1 translocating to mitochondria, where PGK1 phosphorylates PDHK1 at T338 to reprogramming glycolysis metabolism. PKM2 has been found to translocate into mitochondria under oxidative stress, where PKM2 interacts with and phosphorylates BCL-2 at T69, preventing BCL-2 degradation and cell apoptosis. EGFR, epidermal growth factor receptor; CK2α, Casein kinase 2α; CDC7, cell division cycle 7; ATM, ataxia telangiectasia mutated; CtIP, CTBP-interacting protein; DSB, DNA double-strand break; KAT5, lysine acetyltransferase 5; VDACs, voltage-gated anion channels; PDHK1, pyruvate dehydrogenase kinase 1; CMTM6, CKLF Like MARVEL Transmembrane Domain Containing 6; ROS, Reactive Oxygen Species; TCA, Tricarboxylic Acid Cycle

Candidate Homo sapiens genes, from OCR of the figure and alias matching: NANOG, EZH2, PCNA, GAPDH, EGFR, PGK1, CDC7, CTNNB1, HDAC3, ABCB1, ATM, LDHA, PGP, ABCG2, HK2, ENO1, CMTM6, PFKP, KAT5, BAX, BCL2
